An enzyme

Reaction
* 4 sulfur + 4 H2O + O2 = 2 hydrogen sulfide + 2 sulfite

Reactions in KEGG
* 4 Sulfur + 4 H2O + Oxygen <=> 2 Hydrogen sulfide + 2 Sulfite (R07365)

Substrates
* sulfur; H2O; O2

Products
* hydrogen sulfide; sulfite

Pathways
* Sulfur metabolism (map00920)
* Metabolic pathways (map01100)
* Microbial metabolism in diverse environments (map01120)
* Sulfur cycle (map01320)

This enzyme is sulfur oxygenase/reductase.
EC 1.13.11.55
Class: Oxidoreductases > Acting on single donors with incorporation of molecular oxygen (oxygenases) > With incorporation of two atoms of oxygen
Systematic name: sulfur:oxygen oxidoreductase (hydrogen-sulfide- and sulfite-forming)
Also called: SOR; sulfur oxygenase; sulfur oxygenase reductase

Comment
* This enzyme, which is found in thermophilic microorganisms, contains one mononuclear none-heme iron centre per subunit. Elemental sulfur is both the electron donor and one of the two known acceptors, the other being oxygen. Thiosulfate is also observed as a product, but is likely formed non-enzymically by a reaction between sulfite and sulfur [1]. This enzyme differs from EC 1.13.11.18, persulfide dioxygenase and EC 1.12.98.4, sulfhydrogenase, in that both activities occur simultaneously.

Orthologs
* sulfur oxygenase/reductase (sor, K16952)

History
* EC 1.13.11.55 created 2006

References
* Kletzin A. Coupled enzymatic production of sulfite, thiosulfate, and hydrogen sulfide from sulfur: purification and properties of a sulfur oxygenase reductase from the facultatively anaerobic archaebacterium Desulfurolobus ambivalens. J Bacteriol 171:1638-43 (1989) PMID:2493451
* Kletzin A. Molecular characterization of the sor gene, which encodes the sulfur oxygenase/reductase of the thermoacidophilic Archaeum Desulfurolobus ambivalens. J Bacteriol 174:5854-9 (1992) PMID:1522063
* Sun CW et al. Purification and properties of the sulfur oxygenase/reductase from the acidothermophilic archaeon, Acidianus strain S5. Extremophiles 7:131-4 (2003) PMID:12664265
* Urich T et al. The sulphur oxygenase reductase from Acidianus ambivalens is a multimeric protein containing a low-potential mononuclear non-haem iron centre. Biochem J 381:137-46 (2004) PMID:15030315
